HMOX1 (heme oxygenase 1) (part 2 of 2)
Homo sapiens, CollecTRI2

Regulator class: candidate transcription cofactor
Content: signed links from curated resources and from text mining of abstracts (ExTRI2); counts in brackets are statements of an increase or a decrease

Repressed targets, continued:
- CDC42: ExTRI2 (0 up, 3 down); PMID 27526795, 27864650
- CDK4: ExTRI2; PMID 30149527
- CDKN1B: ExTRI2 (1 up, 2 down); PMID 29108243, 30149527, 15879300
- CDKN2A: ExTRI2 (0 up, 2 down); PMID 30683864, 25585641
- CDKN2B: ExTRI2 (1 up, 2 down); PMID 25652099, 26782424, 31711520
- CEBPA: ExTRI2 (1 up, 2 down); PMID 28102348, 34443613, 23779049, 31121826
- CLCA1 (chloride channel accessory 1): ExTRI2; PMID 26507166
- CLOCK: ExTRI2; PMID 30097595
- COL3A1: ExTRI2; PMID 26113123
- CR1: ExTRI2; PMID 36670923
- CRP: ExTRI2; PMID 21640381
- CSF2: ExTRI2 (0 up, 3 down); PMID 12444034, 36919895, 30333233, 12388337
- CTNND1: ExTRI2; PMID 23981612
- CTSK: ExTRI2; PMID 30404077
- CXCL10: ExTRI2 (6 up, 9 down); PMID 17589347, 17652371, 19398754, 22790915, 26087182, 20029397, 21280193, 35308172
- CXCL3: ExTRI2 (1 up, 2 down); PMID 30738992, 23285041, 25552309
- CXCL8: ExTRI2 (4 up, 16 down); PMID 27080946, 27050899, 29246853, 15661856, 35268019, 33807391, 30553057, 16572448 and 7 more
- CYBA (cytochrome b-245 alpha chain): ExTRI2 (0 up, 2 down); PMID 15123630, 18453614
- CYBB: ExTRI2 (1 up, 2 down); PMID 35470467, 25749575, 28636034, 26516175
- CYP1A1: ExTRI2 (5 up, 9 down); PMID 20188822, 23541843, 22120038, 22159698, 35872050, 19526463, 20837117, 33394027 and 1 more
- CYP2E1: ExTRI2 (0 up, 3 down); PMID 23583009, 33057513, 20979658, 36070932
- DAPK2: ExTRI2; PMID 34951550
- DCTN6: ExTRI2 (0 up, 4 down); PMID 12933701, 27388959, 12397597, 15890016
- DDIT3: ExTRI2 (3 up, 7 down); PMID 28887923, 28475135, 30013453, 33691741, 31645120, 27620489, 32390514, 27658547 and 4 more
- DGCR8 (DGCR8 microprocessor complex subunit): ExTRI2; PMID 21827279
- DLG4 (discs large MAGUK scaffold protein 4): ExTRI2; PMID 26401695
- DNM1L: ExTRI2; PMID 30112072
- EDN1: ExTRI2 (2 up, 15 down); PMID 25932745, 35413222, 29212810, 27297870, 29165873, 21383306, 31938360, 20392817
- EIF1: ExTRI2; PMID 36358506
- EIF2A: ExTRI2 (1 up, 1 down); PMID 30013453, 32390514
- ENG: ExTRI2; PMID 24503248
- F3: ExTRI2 (0 up, 2 down); PMID 17885218, 18988794
- FASLG (Fas ligand): ExTRI2 (1 up, 2 down); PMID 22247972, 20979658, 9920842
- FASN: ExTRI2 (1 up, 1 down); PMID 23839791, 31261892
- FBXO32: ExTRI2; PMID 30533176
- FIS1: ExTRI2 (0 up, 4 down); PMID 30210614, 27110594, 34951550, 30112072
- FLT1: ExTRI2 (1 up, 7 down); PMID 17389265, 24503248, 24206054, 27873232
- FLVCR1: ExTRI2; PMID 22992020
- FN1 (fibronectin 1): ExTRI2 (0 up, 5 down); PMID 16309585, 25035109, 20392817, 35401165
- FOS: ExTRI2 (0 up, 2 down); PMID 18055822
- FOXM1: ExTRI2; PMID 33155244
- FTH1: ExTRI2 (1 up, 1 down); PMID 26423448, 25874599
- FYN: ExTRI2; PMID 23096566
- GATA6: ExTRI2; PMID 29216542
- GJA1: ExTRI2 (4 up, 4 down); PMID 31617070, 31080351, 28780624
- GLB1: ExTRI2; PMID 22155307
- GOLPH3 (golgi phosphoprotein 3): ExTRI2 (0 up, 2 down); PMID 33493554
- GOT2: ExTRI2; PMID 37919062
- GRIN1: ExTRI2; PMID 26401695
- GSDMD (gasdermin D): ExTRI2; PMID 37919062
- GSK3B: ExTRI2; PMID 32568195
- GTPBP3: ExTRI2; PMID 36358506
- GUCY1A1: ExTRI2; PMID 12376366
- HLA-C: ExTRI2; PMID 36890092
- HMGB1: ExTRI2 (18 up, 44 down); PMID 20110250, 23298677, 29447957, 27716835, 25614361, 21083424, 24029593, 33012373 and 31 more
- HSPA5: ExTRI2 (2 up, 5 down); PMID 34768836, 37373300, 32390514, 25428127, 32309436, 29311669, 32802873
- HSPB6: ExTRI2; PMID 33713981
- ICAM1: ExTRI2 (12 up, 29 down); PMID 26087182, 21491909, 26277982, 17973899, 20599745, 19608869, 28440398, 10490932 and 24 more
- ID1: ExTRI2; PMID 34547407
- ID3: ExTRI2; PMID 34547407
- IFNG: ExTRI2 (0 up, 7 down); PMID 25302050, 17235328, 20029397, 34819139, 32581238
- IGFBP3: ExTRI2; PMID 18200630
- IL12B: ExTRI2 (0 up, 6 down); PMID 33809707, 24639357, 28290522, 17235328, 21910986, 23729024
- IL17A (interleukin 17A): ExTRI2 (0 up, 2 down); PMID 25112868, 24097973
- IL17D: ExTRI2; PMID 37708335
- IL18: ExTRI2 (0 up, 3 down); PMID 31664855, 37919062
- IL1A: ExTRI2; PMID 18357586
- IL1B: ExTRI2 (6 up, 26 down); PMID 18981090, 24038461, 32106625, 31767276, 37838477, 20029397, 29169990, 36552668 and 22 more
- IL2: ExTRI2 (0 up, 6 down); PMID 15067050, 32397768, 18165777, 21227452
- IL23A (interleukin 23 subunit alpha): ExTRI2 (0 up, 3 down); PMID 24639357, 28290522, 21987655, 33049506
- IL3: ExTRI2; PMID 17234154
- IL33: ExTRI2 (1 up, 5 down); PMID 21945667, 30333233, 36990300
- IL5: ExTRI2; PMID 31932824
- IL6: ExTRI2 (13 up, 43 down); PMID 35122928, 24038461, 19608869, 22016469, 35218740, 17728706, 32204510, 35326169 and 36 more
- IREB2: ExTRI2 (0 up, 2 down); PMID 35720183
- IRF3: ExTRI2 (1 up, 1 down); PMID 19398754, 35180274
- ISYNA1: ExTRI2 (2 up, 8 down); PMID 15740980, 16329999, 36436727, 27621050, 29433360, 37217367, 15450936, 18313411
- ITGAM: ExTRI2; PMID 22118543
- ITGAX: ExTRI2; PMID 25714672
- JAK2: ExTRI2; PMID 30658101
- JUN: ExTRI2 (1 up, 1 down); PMID 25405950, 27829220
- KEAP1: ExTRI2 (0 up, 2 down); PMID 33044988, 22386815
- KHDRBS1 (KH RNA binding domain containing, signal transduction associated 1): ExTRI2; PMID 27138700
- KLF10: ExTRI2; PMID 37210762
- KLKB1: ExTRI2; PMID 23226098
- KLRK1: ExTRI2; PMID 25302050
- LCN2: ExTRI2 (0 up, 2 down); PMID 34669875, 26350099
- LEP: ExTRI2; PMID 32126118
- LIN28A: ExTRI2; PMID 21827279
- LMX1B: ExTRI2; PMID 28746897
- LNX1 (ligand of numb-protein X 1): ExTRI2 (1 up, 1 down); PMID 36093061
- LY96: ExTRI2; PMID 25179131
- MAP1LC3A: ExTRI2 (3 up, 3 down); PMID 30731075, 31067610, 27138700, 27122182, 30216645, 36150419
- MAP1LC3B: ExTRI2 (0 up, 2 down); PMID 37761021, 31879990, 22843690
- MAP2: ExTRI2; PMID 26401695
- MAP2K7: ExTRI2 (0 up, 4 down); PMID 27526795, 27864650
- MAP3K11: ExTRI2 (0 up, 5 down); PMID 27526795, 27864650
- MAPK10: ExTRI2 (0 up, 4 down); PMID 27864650, 27526795
- MAPK11: ExTRI2 (1 up, 1 down); PMID 18215737, 18036570, 16849502
- MAPK14: ExTRI2 (1 up, 4 down); PMID 18215737, 26286380, 18036570, 16849502, 18055822
- MAPK3: ExTRI2 (1 up, 1 down); PMID 18200630, 25820186
- MAPK8 (mitogen-activated protein kinase 8): ExTRI2 (2 up, 2 down); PMID 23096566, 27220977, 29959995, 18206660, 33102487
- MARCO (macrophage receptor with collagenous structure): ExTRI2; PMID 19002167
- MEST: ExTRI2 (1 up, 1 down); PMID 22753217, 23779049
- MIF (macrophage migration inhibitory factor): ExTRI2 (0 up, 3 down); PMID 20638132
- MIR107: ExTRI2; PMID 27571925
- MIR133B: ExTRI2; PMID 21827279
- MIR183: ExTRI2; PMID 26163109
- MIR206: ExTRI2 (0 up, 4 down); PMID 36918494, 27488535, 21827279, 23087099
- MIR30D: ExTRI2; PMID 27571925
- MIR34A: ExTRI2 (0 up, 3 down); PMID 28089712, 29316264, 30481230
- MIR378A: ExTRI2; PMID 23617628, 26393425
- MMP1: ExTRI2 (6 up, 3 down); PMID 22155307, 19136476, 26268658, 25992485, 23840483, 31527696
- MMP13: ExTRI2; PMID 23406266
- MMP2: ExTRI2 (3 up, 2 down); PMID 22155307, 30076913, 33001278, 25063314
- MMP3: ExTRI2 (0 up, 4 down); PMID 22155307, 22185821, 23285041, 25818409
- MMP7: ExTRI2; PMID 30321531
- MMP9 (matrix metallopeptidase 9): ExTRI2 (11 up, 29 down); PMID 34483918, 27829220, 24211270, 18483307, 21136273, 22490514, 23288142, 29209167 and 18 more
- MPO: ExTRI2 (0 up, 2 down); PMID 23592614, 17292349
- MSR1: ExTRI2 (1 up, 1 down); PMID 20615914, 17495224
- MTOR: ExTRI2 (1 up, 1 down); PMID 36787291, 26898422
- MUC1: ExTRI2; PMID 37302617
- MUC5AC: ExTRI2 (1 up, 4 down); PMID 23617628, 26507166, 36421442
- MYC: ExTRI2 (0 up, 2 down); PMID 28713890, 37342339
- MYOD1: ExTRI2 (1 up, 2 down); PMID 25869523, 23087099, 21827279, 29169990
- MYOG: ExTRI2; PMID 23087099, 21827279
- NCF1: ExTRI2; PMID 18453614
- NCOA4: ExTRI2; PMID 36211962
- NCR3: ExTRI2; PMID 25302050
- NCR3LG1: ExTRI2; PMID 35740068
- NFKBIA: ExTRI2 (0 up, 2 down); PMID 21256160, 34545298, 29569982
- NLRP1: ExTRI2 (0 up, 5 down); PMID 26925775
- NLRP2: ExTRI2; PMID 34767031
- NLRP3: ExTRI2 (4 up, 14 down); PMID 36436727, 36858639, 33713981, 37442251, 37919062, 31981629, 31870428, 32992548 and 9 more
- NOS2: ExTRI2 (30 up, 118 down); PMID 10589693, 22974544, 18022235, 15591777, 17122583, 22717332, 30111072, 26159150 and 104 more
- NOTCH1: ExTRI2 (1 up, 1 down); PMID 36093061, 25014792, 30238818
- NOX1: ExTRI2 (0 up, 2 down); PMID 19875720
- NOX4: ExTRI2 (0 up, 2 down); PMID 23840483, 26351025
- NR3C1: ExTRI2; PMID 30813528
- NR4A2: ExTRI2; PMID 28746897
- NUP62: ExTRI2 (0 up, 2 down); PMID 36150419, 37761021
- PARK7: ExTRI2; PMID 28746897
- PARP1: ExTRI2 (2 up, 2 down); PMID 25802333, 35085698, 27620489, 27658547
- PCNA: ExTRI2; PMID 17401437
- PIF1: ExTRI2; PMID 33445471
- PITX3: ExTRI2 (1 up, 1 down); PMID 28746897, 22875919
- PLA2G4A: ExTRI2 (3 up, 4 down); PMID 22231145, 24616552
- PLAUR: ExTRI2 (2 up, 3 down); PMID 33381031
- POSTN: ExTRI2; PMID 36421442
- PRAP1: ExTRI2; PMID 26227317
- PRDM1: ExTRI2; PMID 22127667
- PTEN (phosphatase and tensin homolog): ExTRI2 (1 up, 1 down); PMID 18215737
- PTGS2: ExTRI2 (15 up, 38 down); PMID 24003391, 21118574, 34008753, 19372106, 20470258, 23536693, 17413033, 27578289 and 37 more
- PTPN1: ExTRI2; PMID 23612372
- PTPN6: ExTRI2; PMID 26893174
- PYCARD (PYD and CARD domain containing): ExTRI2 (0 up, 2 down); PMID 36436727, 36821407
- RELA: ExTRI2 (0 up, 2 down); PMID 24639357, 29896252
- RIGI: ExTRI2; PMID 34836523
- SELE: ExTRI2 (0 up, 6 down); PMID 15004156, 20029397, 18025230, 31210657, 36427673, 23285041, 10775141
- SELP: ExTRI2 (0 up, 3 down); PMID 14739126, 16624973, 36427673
- SERPINE1: ExTRI2 (1 up, 6 down); PMID 16625420, 18344023, 32004074, 16783602, 23285041
- SFN: ExTRI2; PMID 29316264
- SFTPB: ExTRI2 (2 up, 1 down); PMID 16309574
- SHH: ExTRI2 (1 up, 1 down); PMID 22753217
- SIRT5: ExTRI2; PMID 34149393
- SLC11A2: ExTRI2; PMID 37838477
- SLC40A1: ExTRI2; PMID 36627264
- SLC6A3: ExTRI2; PMID 28746897
- SLC7A2 (solute carrier family 7 member 2): ExTRI2 (0 up, 2 down); PMID 18028947
- SMAD2 (SMAD family member 2): ExTRI2; PMID 29216542
- SMAD7: ExTRI2; PMID 29886060
- SOCS3: ExTRI2 (0 up, 3 down); PMID 32297710, 27694475
- SPP1: ExTRI2 (1 up, 2 down); PMID 19356721, 20647090
- SRC: ExTRI2; PMID 10490624
- SSR4: ExTRI2 (0 up, 2 down); PMID 30018287, 30404077
- STAT1: ExTRI2 (0 up, 4 down); PMID 17589347, 26553125, 18634870
- SYN1: ExTRI2; PMID 26401695
- SYP: ExTRI2 (2 up, 2 down); PMID 26401695, 27189035, 32062019
- TFAP2A: ExTRI2; PMID 28763300
- TGFB1: ExTRI2 (8 up, 11 down); PMID 21622902, 23281030, 25612606, 24581729, 12531245, 16401919, 12732603, 22087023 and 7 more
- TGFB2: ExTRI2; PMID 21954917
- TGFB3: ExTRI2; PMID 21954917
- TH: ExTRI2 (1 up, 1 down); PMID 28746897, 22875919
- TLR4: ExTRI2 (5 up, 6 down); PMID 21280193, 35702793, 25179131, 29682161, 28052108, 32668973, 35453452, 21842368 and 6 more
- TNF (tumor necrosis factor): ExTRI2 (12 up, 64 down); PMID 18981090, 33809707, 20052772, 17234154, 26553125, 25302050, 16888021, 21083424 and 59 more
- TNFSF11: ExTRI2 (1 up, 3 down); PMID 20337895
- TP53: ExTRI2 (11 up, 7 down); PMID 24568186, 23617628, 20404253, 18042465, 29316264, 11772880, 18055822, 33274012 and 3 more
- TRIM63: ExTRI2; PMID 30533176
- TSLP: ExTRI2; PMID 30333233
- TXN: ExTRI2; PMID 28088909, 23872112
- TXNIP: ExTRI2 (0 up, 4 down); PMID 28938188, 36436727, 36100404
- ULBP3: ExTRI2; PMID 35740068
- VCAM1: ExTRI2 (6 up, 19 down); PMID 15004156, 35281466, 15998244, 18449215, 19608869, 26690352, 23291378, 32121588 and 15 more
- VEGFC: ExTRI2; PMID 21833623
- VWF: ExTRI2 (2 up, 1 down); PMID 17885218, 35422193
- WDTC1: ExTRI2; PMID 28763300
- WNT1: ExTRI2; PMID 32461992
- WNT5A: ExTRI2; PMID 32461992
- WNT5B: ExTRI2; PMID 23779049

Targets with no sign in the literature, given a positive sign by the database's default rules (51):
- ACKR1 (atypical chemokine receptor 1 (Duffy blood group)): ExTRI2; PMID 32651669
- ACSL4 (acyl-CoA synthetase long chain family member 4): ExTRI2; PMID 38178661
- ALB (albumin): ExTRI2; PMID 20306336
- ALDH1A3 (aldehyde dehydrogenase 1 family member A3): ExTRI2; PMID 20471460
- APC (APC regulator of Wnt signaling pathway): ExTRI2; PMID 22417130
- CACNA1G (calcium voltage-gated channel subunit alpha1 G): ExTRI2; PMID 36199421
- CBARP (CACN subunit beta associated regulatory protein): ExTRI2; PMID 18400743
- CCNF (cyclin F): ExTRI2; PMID 37342339
- CD59 (CD59 molecule (CD59 blood group)): ExTRI2; PMID 36670923
- CDKN2C (cyclin dependent kinase inhibitor 2C): ExTRI2; PMID 24993528
- CDR1-AS (CDR1 antisense RNA): ExTRI2; PMID 32762552
- CNR2 (cannabinoid receptor 2): ExTRI2; PMID 25204546
- CYP2B6 (cytochrome P450 family 2 subfamily B member 6): ExTRI2; PMID 33148696
- EGFR (epidermal growth factor receptor): ExTRI2; PMID 34595164
- EGR1 (early growth response 1): ExTRI2; PMID 30459596
- ENO2 (enolase 2): ExTRI2; PMID 9572292
- FGB (fibrinogen beta chain): ExTRI2; PMID 16117883
- FOXO1 (forkhead box O1): ExTRI2; PMID 33408127
- FTL (ferritin light chain): ExTRI2; PMID 38101627
- GATA4 (GATA binding protein 4): ExTRI2; PMID 26725491
- GSTK1 (glutathione S-transferase kappa 1): ExTRI2; PMID 28088909
- HARS2 (histidyl-tRNA synthetase 2, mitochondrial): ExTRI2; PMID 11950143
- HDAC6 (histone deacetylase 6): ExTRI2; PMID 37342339
- HMGCR (3-hydroxy-3-methylglutaryl-CoA reductase): ExTRI2; PMID 19095962
- IGF1R (insulin like growth factor 1 receptor): ExTRI2; PMID 34595164
- IGFBP1 (insulin like growth factor binding protein 1): ExTRI2; PMID 12065678
- IRAK1 (interleukin 1 receptor associated kinase 1): ExTRI2; PMID 26281537
- KCNB1 (potassium voltage-gated channel subfamily B member 1): ExTRI2; PMID 26303499
- MAPT (microtubule associated protein tau): ExTRI2; PMID 33371862
- MB (myoglobin): ExTRI2; PMID 26186946
- MEF2C (myocyte enhancer factor 2C): ExTRI2; PMID 26725491
- METAP2 (methionyl aminopeptidase 2): ExTRI2; PMID 18453614
- NKX2-5 (NK2 homeobox 5): ExTRI2; PMID 26725491
- OGG1 (8-oxoguanine DNA glycosylase): ExTRI2; PMID 25527735
- OSTN (osteocrin): ExTRI2; PMID 37737929
- PAX7 (paired box 7): ExTRI2; PMID 23087099
- PTHLH (parathyroid hormone like hormone): ExTRI2; PMID 31861963
- SCGB1A1 (secretoglobin family 1A member 1): ExTRI2; PMID 32587658
- SESN2 (sestrin 2): ExTRI2; PMID 27733322
- SLC12A1 (solute carrier family 12 member 1): ExTRI2; PMID 14529550
- SRPRB (SRP receptor subunit beta): ExTRI2; PMID 7720678
- STC2 (stanniocalcin 2): ExTRI2; PMID 22503972
- TAGLN (transgelin): ExTRI2; PMID 11440978
- TERT (telomerase reverse transcriptase): ExTRI2; PMID 21954917
- TIGAR (TP53 induced glycolysis regulatory phosphatase): ExTRI2; PMID 33923744
- TLR3 (toll like receptor 3): ExTRI2; PMID 21842368
- UGT1A1 (UDP glucuronosyltransferase family 1 member A1): ExTRI2; PMID 17593033
- VEGFB (vascular endothelial growth factor B): ExTRI2; PMID 20303947
- VEGFD (vascular endothelial growth factor D): ExTRI2; PMID 25063314
- XBP1 (X-box binding protein 1): ExTRI2; PMID 29311669
- ZFP36 (ZFP36 zinc finger CCCH-type): ExTRI2; PMID 26087182
